LDHC (lactate dehydrogenase C)
Signalling relations curated in SPIKE. Organism: Homo sapiens.

- Upstream: CREB1 activates (+) LDHC by transcription regulation [Tang 2009, PMID 18930904]
- Upstream: SP1 activates (+) LDHC by transcription regulation [Tang 2009, PMID 18930904]